MIR3125: innate immunity interactions
Curated in InnateDB. Organism: Homo sapiens.

- MIR3125 interacts with POLR2F (transcriptional regulation; MIR3125 dna). chromatin immunoprecipitation assay, lymphocyte, Burkitt lymphoma cell line, PMID 23994473